Reaction: melibiose + H2O = D-glucose + D-Galactose
Mass and charge balanced.

The same reaction in each source database:
- BiGG: D-Galactose + D-Glucose = H2O H2O + D Gal alpha 1 6D Glucose C12H22O11

Names: Alpha D glucoside glucohydrase; alpha-glucosidase; alpha-galactosidase
EC numbers: 3.2.1.20 (alpha-glucosidase); 3.2.1.22 (alpha-galactosidase)
Source identifiers: BiGG DGGH
MetaNetX MNXR151689
